Isopentenyl diphosphate biosynthesis via DXP pathway in Plasmodium falciparum (isolate HB3)

Class: Isoprenoid biosynthesis

Sub-pathway: isopentenyl diphosphate from 1-deoxy-D-xylulose 5-phosphate
Step 1 of 6: 1-deoxy-D-xylulose 5-phosphate reductoisomerase, apicoplastic, gene DXR, UniProt O96693, EC 1.1.1.267
  1-deoxy-D-xylulose 5-phosphate + NADPH + H(+) => 2-C-methyl-D-erythritol 4-phosphate + NADP(+) [RHEA:13717] PMID:10477522
  Cofactors: Mg(2+), Mn(2+)
  Regulation: Inhibited by fosmidomycin and its derivative FT900098.
  Location: Plastid, apicoplast
  Function: Catalyzes the NADPH-dependent rearrangement and reduction of 1-deoxy-D-xylulose-5-phosphate (DXP) to 2-C-methyl-D-erythritol 4-phosphate (MEP).
  Evidence for the pathway: curator inference (PMID:10477522)
Step 4 of 6: 2-C-methyl-D-erythritol 2,4-cyclodiphosphate synthase, apicoplast, gene IspF, UniProt P62369, EC 4.6.1.12
  4-CDP-2-C-methyl-D-erythritol 2-phosphate = 2-C-methyl-D-erythritol 2,4-cyclic diphosphate + CMP [RHEA:23864] PMID:11389720
  Cofactors: a divalent metal cation
  Location: Plastid, apicoplast
  Function: In the mevalonate-independent isoprenoid biosynthetic pathway, converts 4-diphosphocytidyl-2C-methyl-D-erythritol 2-phosphate into 2C-methyl-D-erythritol 2,4-cyclodiphosphate and CMP.
  Evidence for the pathway: curator inference (PMID:11389720)
